Immune-related signalling pathways in mosquitos
Response of the mosquito immune system and symbiotic bacteria to pathogen infection. Manjin Li, et al. Parasit Vectors. 2024;17(NA). PMC10874582, F2

Immune-related signalling pathways in mosquitos. In the Toll pathway, the pathogen first binds to PPRs, which triggers the proteolytic cleavage of the cytokine Späetzle and then activates the Toll receptor to which it binds. Subsequent triggering of signals via the adaptor proteins MyD88, Tube, and Pelle leads to the phosphorylation and degradation of the Cactus protein, an inhibitor of Rel1. Finally, the degradation of the Cactus protein translocates Rel1 to the nucleus and activates the Toll pathway to regulate gene transcription. In the IMD pathway, pathogens bind to PGRP-LC and PGRP-LE ligands and trigger signalling by various cysteoaspartases and kinases. One branch triggers the JNK signalling pathway, while the other triggers signals via IMD, FADD, and Dredd, which mediate phosphorylation, as well as the cleavage of Rel2. Caspar proteins act as negative regulators of the IMD pathway. Subsequent translocation of Rel2 to the nucleus activates the IMD pathway to regulate gene transcription. The JAK-STAT pathway is triggered by the binding of Unpaired (Upd) to the receptor protein Dome, which activates the receptor-associated Hop Janus kinase. Activated Hop kinases phosphorylate each other and subsequently recruit phosphorylated STAT transcription factors and form dimers. Phosphorylated STAT dimers are translocated to the nucleus to activate JAK-STAT-regulated transcription. RNAi pathways include the siRNA pathway, miRNA pathway, and piRNA pathway. In the siRNA pathway, exogenous dsRNA is recognised by the RNA-binding structural domain of Dicer2 and is sheared into small dsRNA of 21–28 nt. The Ago2 protein leads to the silencing of complementary transcripts in the cell by degrading or inhibiting the translation of sRNAs by binding to them, and R2D2 is involved in the delivery of the siRNA guide strand from Dicer2 to Ago2. In the miRNA pathway, pri-miRNAs are produced in the nucleus using the genome and processed by Drosha and Pasha proteins to be converted into pre-miRNAs. Pre-miRNA is translocated to the cytoplasm via export protein 5, where it is further processed by the Dicer1 and Loqs complexes to form miRNA-miRNA duplexes, followed by the formation of guide RNAs via Ago1 and Ago2, leading to degradation of the target mRNAs and transcriptional repression through the RISC complexes (composed of Ago2 or Ago1, VIG, TSN, Rp, C3PO, and other unknown proteins). In the piRNA pathway, after viRNA enters the host cell, it binds to unknown PIWI proteins (PIWI 1–7) and directly enters the ping-pong cycle to bind to the complementary antisense RNA of Piwi5 for shearing and methylation. The antisense RNA is then released to bind to an unknown PIWI protein. The processed positive-sense RNA then binds to Ago3 to form a long-stranded antisense piRNA precursor, and the antisense piRNA precursor is sheared and methylated to form an antisense piRNA release, which binds to Piwi5 to start another round of the ping-pong cycle. The other viRNA undergoes reverse transcription and replication and then enters the host cell nucleus to integrate into the genome, where it is subsequently transcribed and translocated into the cytoplasm to enter the ping-pong cycle

Candidate Homo sapiens genes, from OCR of the figure and alias matching: MYD88, AGO2, AGO3, DICER1, DROSHA
